MNXR199874: reaction in the MetaNetX namespace

Reaction: an [AntC non-ribosomal peptide synthase] (MNXM1562700) + antimycin intermediate 2-[AntC non-ribosomal peptide synthase] (MNXM1562927) + NADP(+) (MNXM5) = antimycin intermediate 1-[AntC non-ribosomal peptide synthase] (MNXM1562926) + pyruvoyl-[AntC non-ribosomal peptide synthase] (MNXM1563086) + H(+) (MNXM1) + NADPH (MNXM738702)
Mass and charge balanced.

The same reaction in each source database:
- MetaCyc RXN-23202: antimycin intermediate 1-[AntC non-ribosomal peptide synthase] + pyruvoyl-[AntC non-ribosomal peptide synthase] + NADPH + H+ => antimycin intermediate 2-[AntC non-ribosomal peptide synthase] + an [AntC non-ribosomal peptide synthase] + NADP+
